DBP (D-box binding PAR bZIP transcription factor)
Homo sapiens, CollecTRI

Content: signed transcription factor to target gene interactions collected from curated and text-mined resources

Activated targets (7):
- ST6GAL1 (ST6 beta-galactoside alpha-2,6-sialyltransferase 1): TFactS; PMID 1737800
- ADH1B (alcohol dehydrogenase 1B (class I), beta polypeptide): TFactS; PMID 1620113
- CYP3A4 (cytochrome P450 family 3 subfamily A member 4): ExTRI, GEREDB, SIGNOR, TRRUST; PMID 18004209
- ADH1A (alcohol dehydrogenase 1A (class I), alpha polypeptide): TFactS; PMID 1620113
- ADH1C (alcohol dehydrogenase 1C (class I), gamma polypeptide): TFactS; PMID 1620113
- CYP7A1 (cytochrome P450 family 7 subfamily A member 1): ExTRI, NTNU curated, SIGNOR, TRRUST; PMID 15066123, 17660447, 8405996, 8617210, 9398001
- ALDOB (aldolase, fructose-bisphosphate B): ExTRI, SIGNOR, TRRUST; PMID 7843280, 8165139, 8383844

Targets with no sign in the literature, counted as activated by default (29):
- ACKR1 (atypical chemokine receptor 1 (Duffy blood group)): TRRUST; PMID 22122911
- AFP (alpha fetoprotein): ExTRI; PMID 2958390, 7518671
- AGT (angiotensinogen): ExTRI, NTNU curated; PMID 9790965
- ALB (albumin): ExTRI; PMID 1588973, 1922023, 2958390, 8617210
- ANGPT1 (angiopoietin 1): ExTRI; PMID 1371400
- ARNT (aryl hydrocarbon receptor nuclear translocator): ExTRI; PMID 23567972
- BMAL1 (basic helix-loop-helix ARNT like 1): ExTRI; PMID 22753645
- C7 (complement C7): ExTRI; PMID 14960319
- CDKN2A (cyclin dependent kinase inhibitor 2A): HTRI; PMID 19340300
- CISH (cytokine inducible SH2 containing protein): ExTRI; PMID 3864995
- CREBBP (CREB binding lysine acetyltransferase): ExTRI; PMID 23358192
- CYP2A13 (cytochrome P450 family 2 subfamily A member 13): ExTRI; PMID 10490589
- CYP2E1 (cytochrome P450 family 2 subfamily E member 1): ExTRI; PMID 7710685
- EP300 (EP300 lysine acetyltransferase): GEREDB; PMID 10364202
- ESR1 (estrogen receptor 1): ExTRI; PMID 16326419
- FGF2 (fibroblast growth factor 2): ExTRI; PMID 19526458
- HP (haptoglobin): ExTRI; PMID 7843280
- IGFBP1 (insulin like growth factor binding protein 1): ExTRI; PMID 7692852
- IGKV2D-26 (immunoglobulin kappa variable 2D-26): ExTRI; PMID 10490589
- JTB (jumping translocation breakpoint): ExTRI; PMID 10073576
- PAPSS2 (3'-phosphoadenosine 5'-phosphosulfate synthase 2): ExTRI; PMID 22559085
- PCK1 (phosphoenolpyruvate carboxykinase 1): ExTRI; PMID 1328227
- PER1 (period circadian regulator 1): ExTRI; PMID 10848603
- PER2 (period circadian regulator 2): ExTRI; PMID 23496259
- PLAT (plasminogen activator, tissue type): GEREDB; PMID 19574439
- POLH (DNA polymerase eta): ExTRI; PMID 22559085
- PVR (PVR cell adhesion molecule): ExTRI; PMID 2157873
- RPSA (ribosomal protein SA): ExTRI; PMID 22559085
- TCF3 (transcription factor 3): ExTRI; PMID 3864995
